GSTA1 (glutathione S-transferase alpha 1)
Signalling relations curated in SPIKE. Organism: Homo sapiens.

Member of: Cytosolic GST [cytosol] (family)